7 reactions in ModelSEED biochemistry, ordered through shared intermediates.

1. rxn48013 | unnamed reaction | O2 + Zeaxanthin => (3S)-3-Hydroxycyclocitral + 3beta-hydroxy-8'-apo-beta-carotenal
2. rxn24954 | RXN-8477.c | (3S)-3-Hydroxycyclocitral + UDP-GLUCOSE <=> UDP + H+ + Picrocrocin | EC 2.4.1.-; dG'0 -2.1 +/- 0.5 kcal/mol (eQuilibrator)
3. rxn41639 | unnamed reaction | Picrocrocin + deltaH <=> D-Glucose + Safranal | EC 4.2.99.-
4. rxn24944 | RXN-8470.c | 2 H2O + Crocetin dialdehyde + Acceptor <=> 4 H+ + Crocetin + Donor-H2 | EC 1.2.99.3
5. rxn37360 | RXN-8477.c.metaexp.CPD-12575 | UDP-glucose + (3S)-3-Hydroxycyclocitral <=> UDP + H+ + Picrocrocin | EC 2.4.1.-; dG'0 -1.4 +/- 0.6 kcal/mol (eQuilibrator)
6. rxn42327 | unnamed reaction | O2 + 3beta-hydroxy-8'-apo-beta-carotenal => Crocetin dialdehyde + (3S)-3-Hydroxycyclocitral
7. rxn44745 | unnamed reaction | 2 H2O + Crocetin dialdehyde + 2 Acceptor <=> 2 H+ + Crocetin + 2 Donor-H2

These steps belong to the MetaCyc pathway crocetin biosynthesis.
Classes: Apocarotenoid Biosynthesis; C40 Carotenoid Biosynthesis; Tetraterpenoid Biosynthesis; Carotenoid Biosynthesis; Terpenoid Biosynthesis; Secondary Metabolite Biosynthesis